Pathway figure: MODELS OF INSULIN RESISTANCE AND HEART FAILURE
Paper: MODELS OF INSULIN RESISTANCE AND HEART FAILURE. Mauricio Velez, et al. Heart Fail Rev. ;19(1):10.1007/s10741-013-9387-6. PMC3688662
Candidate Homo sapiens genes, from OCR of the figure and alias matching: PIK3CG, PIK3R3, IRS2, PIK3CA, SLC2A4, IRS1, MTOR, PIK3R5, PIK3CD, PIK3R4, PAK6, PAK5, PAK4, SLC2A1, FOXO1, PAK3, PIK3CB, PIK3R6, PAK2, PAK1

Caption: A. Insulin signaling in the liver. Insulin exerts its effects through autophosphorylation of the insulin receptor and phosphorylation of IRS2. Activated IRS2 activates a PI3K pathway that leads to phosphorylation of Akt with downstream signaling resulting in translocation of GLUT4 to the cell membrane to allow glucose entry, increased glycogenogenesis, inhibition of gluconeogenesis by inhibiting transcription factors FOXO1, and promotion protein synthesis and cell growth through mTOR.B. Insulin signaling in skeletal muscle. Insulin binding causes autophosphorylation of the insulin receptor and phosphorylation of IRS1. Activated IRS1 leads to phosphorylation of Akt via PI3K ultimately causing translocation of GLUT4 to the cell membrane to allow glucose entry. Glucose is then phosphorylated by hexokinase to being path to glycogenogenesis.C. Insulin signaling in adipose tissue. Insuling signaling causes similar translocation of GLUT4 to the cell membrane. Insulin action also affects lipid transport. Insulin stimulates LPL in the post-prandial state to release FFA and DAG from circulating TG. FFAs are captured in the adipocyte by ASP and are re-packaged as TG by DGAT. Insulin prevents lipolysis by inhibiting HSL in the post-prandial state.Abbreviations: IR: insulin receptor; IRS: Insulin receptor substrate protein; PI3K: phosphatidylinositol 3-kinase; pAkt: phosphorylated Akt; GLUT4: glucose transporter 4; FOXO1: Forkhead box protein O1; mTOR: mammalian target of rapamycin; UDP-glucose: uridine 5-diphosphate glucose; TG: triglyceride; FFA: free fatty acid; DAG: diacylglycerol; ASP: acylation-stimulating protein; DGAT: diacylglycerol acyltransferase; HSL: hormone-sensitive lipase.
